L-Aspartyl-protein
KEGG compound C21458
Also called: N-Terminal L-aspartyl-[protein]

## Properties
  Formula: C6H9N2O5R(C2H2NOR)n

## Reactions
  L-Leucyl-tRNA + L-Aspartyl-protein <=> tRNA(Leu) + L-Leucyl-L-aspartyl-protein (R11548, EC 2.3.2.29)
  L-Asparaginyl-protein + H2O <=> L-Aspartyl-protein + Ammonia (R11559, EC 3.5.1.121)

## Cross-references
  PubChem: 329728081
